Pathway figure: 2R,3R-trans-dihydroquercetin (DHQ) in the response to ionizing radiation at the molecular and cellular level
Paper: 2R,3R-trans-Dihydroquercetin Has Powerful Antioxidant Properties, Prevents DNA and Protein Damage, and Protects Mice from Injury Caused by Radiation-Induced Oxidative Stress. Olga Shelkovskaia, et al. Antioxidants (Basel). 2026 Apr;15(4). PMC13113594, F8
Automatic matches of the figure's words to Homo sapiens gene names (unchecked): ATM, PRX, KEAP1, ATR, CAT, XRCC4
Automatic matches of the figure's words to Mus musculus gene names (unchecked): H20, Atm, Prx, Keap1, Atr, Casp3, 106821731, Cat, Xrcc4

Caption: The role of 2R,3R-trans-dihydroquercetin (DHQ) in the response to ionizing radiation at the molecular and cellular level. 1– Neutralization of the hydroxyl radical (•OH) formed during radiolysis of the aqueous medium and subsequent reactions of reactive oxygen species (ROS) formation, as well as the processes of long-lived reactive protein species (LPRS) formation and oxidative DNA damage induced by it (using 8-oxoguanine (8-oxoGua) as an example). 2—Participation of DHQ in cellular signaling after irradiation. The main processes and their key participants are presented, the expression of most of which is subject to the modulating effect of DHQ. 2a—DNA damage and the NF-κB pathway. ROS cause DNA damage, which leads to the activation of sensor kinases (ATM (ataxia-telangiectasia mutated protein), ATR (ataxia-telangiectasia protein and Rad3-related protein)). ATM/ATR phosphorylate proteins (p53 and checkpoint kinases), leading to cell cycle arrest and activation of DNA repair pathways. Double-strand breaks are primarily repaired through non-homologous end joining, which requires the XRCC4, XRCC5, and DNA ligase IV (LigIV) genes. ATM also phosphorylates and activates the IKK complex. IKK phosphorylates the NF-κB inhibitor, leading to its degradation and the release of NF-κB, which translocates to the nucleus. In the nucleus, NF-κB induces the expression of genes responsible for survival (DNA repair) and inflammation, including cytokines and chemokines (TNF-α-tumor necrosis factor alpha), which enhance the inflammatory response. At the same time, ROS disrupt the binding of NRF2 (nuclear factor erythroid 2-related factor 2) to Keap1 (Kelch-like ECH-associated protein 1), causing its nuclear translocation. NF-κB and NRF2 jointly regulate ARE (antioxidant response element: HO-1 (heme oxygenase-1), which destroys the prooxidant heme; ROS scavengers—superoxide dismutase (SOD), catalase (CAT); peroxiredoxins (Prx)—multifunctional peroxidases with signaling and chaperone functions, involved in thiol balance; etc. As a result, DNA damage can be neutralized. Critical DNA damage activates p53 and triggers apoptosis, mainly through mitochondrial pathway and activation of the caspase cascade (Casp3 is the key effector caspase-3). 2b—ROS activate the transcription factor AP-1 via protein kinases JNK (c-Jun N-terminal kinases) and c-Abl (tyrosine kinase Abl1). The JNK/AP-1 signaling pathway also stimulates apoptosis, and ATM-mediated phosphorylation of c-Abl (tyrosine kinase Abl1) regulates it. Heat shock proteins (HSP70 and HSP90) have additional regulatory functions
